RHEA:16945: aminomethyltransferase (part 2 of 2)

- Mus musculus (Mouse): Amt, Aminomethyltransferase, mitochondrial (Q8CFA2; by similarity)
- Mycobacterium avium (strain 104): gcvT, Aminomethyltransferase (A0QEZ6; by sequence model)
- Mycobacterium bovis (strain ATCC BAA-935 / AF2122/97): gcvT, Aminomethyltransferase (P64221; by sequence model)
- Mycobacterium leprae (strain Br4923): gcvT, Aminomethyltransferase (B8ZQK6; by sequence model)
- Mycobacterium leprae (strain TN): gcvT, Aminomethyltransferase (O32955; by sequence model)
- Mycobacterium tuberculosis (strain ATCC 25618 / H37Rv): gcvT, Aminomethyltransferase (P9WN51; by sequence model)
- Mycobacterium tuberculosis (strain CDC 1551 / Oshkosh): gcvT, Aminomethyltransferase (P9WN50; by sequence model)
- Mycobacterium ulcerans (strain Agy99): gcvT, Aminomethyltransferase (A0PTP8; by sequence model)
- Mycolicibacterium paratuberculosis (strain ATCC BAA-968 / K-10) (Mycobacterium paratuberculosis): gcvT, Aminomethyltransferase (Q73YK4; by sequence model)
- Natranaerobius thermophilus (strain ATCC BAA-1301 / DSM 18059 / JW/NM-WN-LF): gcvT, Aminomethyltransferase (B2A2T4; by sequence model)
- Natronomonas pharaonis (strain ATCC 35678 / DSM 2160 / CIP 103997 / JCM 8858 / NBRC 14720 / NCIMB 2260 / Gabara) (Halobacterium pharaonis): gcvT, Probable aminomethyltransferase (Q3IN28; by sequence model)
- Neisseria meningitidis serogroup A / serotype 4A (strain DSM 15465 / Z2491): gcvT, Aminomethyltransferase (Q9JVP2; by sequence model)
- Neisseria meningitidis serogroup B (strain ATCC BAA-335 / MC58): gcvT, Aminomethyltransferase (Q9K0L8; by sequence model)
- Nitrosococcus oceani (strain ATCC 19707 / BCRC 17464 / JCM 30415 / NCIMB 11848 / C-107): gcvT, Aminomethyltransferase (Q3JDS3; by sequence model)
- Nitrosomonas europaea (strain ATCC 19718 / CIP 103999 / KCTC 2705 / NBRC 14298): gcvT, Aminomethyltransferase (Q82WQ6; by sequence model)
- Nitrosomonas eutropha (strain DSM 101675 / C91 / Nm57): gcvT, Aminomethyltransferase (Q0AEP7; by sequence model)
- Nocardia farcinica (strain IFM 10152): gcvT, Aminomethyltransferase (Q5YZ49; by sequence model)
- Nostoc sp. (strain PCC 7120 / SAG 25.82 / UTEX 2576): gcvT, Aminomethyltransferase (Q8YNF7; by sequence model)
- Oceanobacillus iheyensis (strain DSM 14371 / CIP 107618 / JCM 11309 / KCTC 3954 / HTE831): gcvT, Aminomethyltransferase (Q8CXD9; by sequence model)
- Parabacteroides distasonis (strain ATCC 8503 / DSM 20701 / CIP 104284 / JCM 5825 / NCTC 11152): gcvT, Aminomethyltransferase (A6L8T3; by sequence model)
- Paraburkholderia phymatum (strain DSM 17167 / CIP 108236 / LMG 21445 / STM815) (Burkholderia phymatum): gcvT, Aminomethyltransferase (B2JJ71; by sequence model)
- Parafrankia sp. (strain EAN1pec): gcvT, Aminomethyltransferase (A8LFB7; by sequence model)
- Parasynechococcus marenigrum (strain WH8102): gcvT, Aminomethyltransferase (Q7TTS1; by sequence model)
- Pectobacterium atrosepticum (strain SCRI 1043 / ATCC BAA-672) (Erwinia carotovora subsp. atroseptica): gcvT, Aminomethyltransferase (Q6D976; by sequence model)
- Pectobacterium carotovorum subsp. carotovorum (strain PC1): gcvT, Aminomethyltransferase (C6D8W9; by sequence model)
- Pelodictyon phaeoclathratiforme (strain DSM 5477 / BU-1): gcvT, Aminomethyltransferase (B4SED4; by sequence model)
- Phocaeicola vulgatus (strain ATCC 8482 / DSM 1447 / JCM 5826 / CCUG 4940 / NBRC 14291 / NCTC 11154) (Bacteroides vulgatus): gcvT, Aminomethyltransferase (A6L6X5; by sequence model)
- Photorhabdus laumondii subsp. laumondii (strain DSM 15139 / CIP 105565 / TT01) (Photorhabdus luminescens subsp. laumondii): gcvT, Aminomethyltransferase (Q7N197; by sequence model)
- Picosynechococcus sp. (strain ATCC 27264 / PCC 7002 / PR-6) (Agmenellum quadruplicatum): gcvT, Aminomethyltransferase (B1XP99; by sequence model)
- Pisum sativum (Garden pea) (Lathyrus oleraceus): GDCST, Aminomethyltransferase, mitochondrial (P49364)
- Porphyromonas gingivalis (strain ATCC 33277 / DSM 20709 / CIP 103683 / JCM 12257 / NCTC 11834 / 2561): gcvT, Aminomethyltransferase (B2RI74; by sequence model)
- Porphyromonas gingivalis (strain ATCC BAA-308 / W83): gcvT, Aminomethyltransferase (Q7MUG4; by sequence model)
- Prochlorococcus marinus (strain AS9601): gcvT, Aminomethyltransferase (A2BTR9; by sequence model)
- Prochlorococcus marinus (strain MIT 9215): gcvT, Aminomethyltransferase (A8G7J2; by sequence model)
- Prochlorococcus marinus (strain MIT 9301): gcvT, Aminomethyltransferase (A3PFH6; by sequence model)
- Prochlorococcus marinus (strain MIT 9303): gcvT, Aminomethyltransferase (A2CDX3; by sequence model)
- Prochlorococcus marinus (strain MIT 9313): gcvT, Aminomethyltransferase (Q7TUI6; by sequence model)
- Prochlorococcus marinus (strain MIT 9515): gcvT, Aminomethyltransferase (A2BZ74; by sequence model)
- Prochlorococcus marinus (strain NATL1A): gcvT, Aminomethyltransferase (A2C5F7; by sequence model)
- Prochlorococcus marinus (strain NATL2A): gcvT, Aminomethyltransferase (Q46I99; by sequence model)
- Prochlorococcus marinus (strain SARG / CCMP1375 / SS120): gcvT, Aminomethyltransferase (Q7V9I2; by sequence model)
- Prochlorococcus marinus subsp. pastoris (strain CCMP1986 / NIES-2087 / MED4): gcvT, Aminomethyltransferase (Q7TU18; by sequence model)
- Prosthecochloris aestuarii (strain DSM 271 / SK 413): gcvT, Aminomethyltransferase (B4S437; by sequence model)
- Proteus mirabilis (strain HI4320): gcvT, Aminomethyltransferase (B4F0N9; by sequence model)
- Pseudoalteromonas atlantica (strain T6c / ATCC BAA-1087): gcvT, Aminomethyltransferase (Q15PU4; by sequence model)
- Pseudoalteromonas translucida (strain TAC 125): gcvT, Aminomethyltransferase (Q3IFV9; by sequence model)
- Pseudomonas aeruginosa (strain ATCC 15692 / DSM 22644 / CIP 104116 / JCM 14847 / LMG 12228 / 1C / PRS 101 / PAO1): gcvT, Aminomethyltransferase (Q9HTX5; by sequence model)
- Pseudomonas putida (strain ATCC 47054 / DSM 6125 / CFBP 8728 / NCIMB 11950 / KT2440): gcvT, Aminomethyltransferase (Q88CI7; by sequence model)
- Pseudomonas syringae pv. tomato (strain ATCC BAA-871 / DC3000): gcvT, Aminomethyltransferase (Q88AS0; by sequence model)
- Pseudothermotoga lettingae (strain ATCC BAA-301 / DSM 14385 / NBRC 107922 / TMO) (Thermotoga lettingae): gcvT, Aminomethyltransferase (A8F8M9; by sequence model)
- Pyrococcus abyssi (strain GE5 / Orsay): gcvT, Probable aminomethyltransferase (Q9UZP8; by sequence model)
- Pyrococcus furiosus (strain ATCC 43587 / DSM 3638 / JCM 8422 / Vc1): gcvT, Probable aminomethyltransferase (Q8U185; by sequence model)
- Pyrococcus horikoshii (strain ATCC 700860 / DSM 12428 / JCM 9974 / NBRC 100139 / OT-3): gcvT, Probable aminomethyltransferase (O58888; by sequence model)
- Ralstonia nicotianae (strain ATCC BAA-1114 / GMI1000) (Ralstonia solanacearum): gcvT, Aminomethyltransferase (Q8XUA0; by sequence model)
- Ralstonia pickettii (strain 12J): gcvT, Aminomethyltransferase (B2UG80; by sequence model)
- Rippkaea orientalis (strain PCC 8801 / RF-1) (Cyanothece sp. (strain PCC 8801)): gcvT, Aminomethyltransferase (B7K468; by sequence model)
- Rubrobacter xylanophilus (strain DSM 9941 / JCM 11954 / NBRC 16129 / PRD-1): gcvT, Aminomethyltransferase (Q1AR89; by sequence model)
- Saccharomyces cerevisiae (strain ATCC 204508 / S288c) (Baker's yeast): GCV1, Aminomethyltransferase, mitochondrial (P48015)
- Saccharophagus degradans (strain 2-40 / ATCC 43961 / DSM 17024): gcvT, Aminomethyltransferase (Q21NX7; by sequence model)
- Saccharopolyspora erythraea (strain ATCC 11635 / DSM 40517 / JCM 4748 / NBRC 13426 / NCIMB 8594 / NRRL 2338): gcvT, Aminomethyltransferase (A4FLG1; by sequence model)
- Salmonella agona (strain SL483): gcvT, Aminomethyltransferase (B5F5I0; by sequence model)
- Salmonella arizonae (strain ATCC BAA-731 / CDC346-86 / RSK2980): gcvT, Aminomethyltransferase (A9MRH0; by sequence model)
- Salmonella choleraesuis (strain SC-B67): gcvT, Aminomethyltransferase (Q57K60; by sequence model)
- Salmonella dublin (strain CT_02021853): gcvT, Aminomethyltransferase (B5FUG8; by sequence model)
- Salmonella enteritidis PT4 (strain P125109): gcvT, Aminomethyltransferase (B5QXI2; by sequence model)
- Salmonella gallinarum (strain 287/91 / NCTC 13346): gcvT, Aminomethyltransferase (B5RE16; by sequence model)
- Salmonella heidelberg (strain SL476): gcvT, Aminomethyltransferase (B4TGX5; by sequence model)
- Salmonella newport (strain SL254): gcvT, Aminomethyltransferase (B4T550; by sequence model)
- Salmonella paratyphi A (strain AKU_12601): gcvT, Aminomethyltransferase (B5BFM0; by sequence model)
- Salmonella paratyphi A (strain ATCC 9150 / SARB42): gcvT, Aminomethyltransferase (Q5PJG4; by sequence model)
- Salmonella paratyphi B (strain ATCC BAA-1250 / SPB7): gcvT, Aminomethyltransferase (A9N3N3; by sequence model)
- Salmonella paratyphi C (strain RKS4594): gcvT, Aminomethyltransferase (C0PY28; by sequence model)
- Salmonella schwarzengrund (strain CVM19633): gcvT, Aminomethyltransferase (B4TV24; by sequence model)
- Salmonella typhi: gcvT, Aminomethyltransferase (P64223; by sequence model)
- Salmonella typhimurium (strain LT2 / SGSC1412 / ATCC 700720): gcvT, Aminomethyltransferase (P64222; by sequence model)
- Schizosaccharomyces pombe (strain 972 / ATCC 24843) (Fission yeast): gcv1, Probable aminomethyltransferase, mitochondrial (O14110)
- Serratia proteamaculans (strain 568): gcvT, Aminomethyltransferase (A8GIS1; by sequence model)
- Shewanella amazonensis (strain ATCC BAA-1098 / SB2B): gcvT, Aminomethyltransferase (A1S967; by sequence model)
- Shewanella baltica (strain OS155 / ATCC BAA-1091): gcvT, Aminomethyltransferase (A3D083; by sequence model)
- Shewanella baltica (strain OS185): gcvT, Aminomethyltransferase (A6WSL3; by sequence model)
- Shewanella baltica (strain OS195): gcvT, Aminomethyltransferase (A9L332; by sequence model)
- Shewanella baltica (strain OS223): gcvT, Aminomethyltransferase (B8EB47; by sequence model)
- Shewanella denitrificans (strain OS217 / ATCC BAA-1090 / DSM 15013): gcvT, Aminomethyltransferase (Q12R04; by sequence model)
- Shewanella frigidimarina (strain NCIMB 400): gcvT, Aminomethyltransferase (Q07YC7; by sequence model)
- Shewanella halifaxensis (strain HAW-EB4): gcvT, Aminomethyltransferase (B0TSG7; by sequence model)
- Shewanella loihica (strain ATCC BAA-1088 / PV-4): gcvT, Aminomethyltransferase (A3QHI2; by sequence model)
- Shewanella oneidensis (strain ATCC 700550 / JCM 31522 / CIP 106686 / LMG 19005 / NCIMB 14063 / MR-1): gcvT, Aminomethyltransferase (Q8EIQ8; by sequence model)
- Shewanella pealeana (strain ATCC 700345 / ANG-SQ1): gcvT, Aminomethyltransferase (A8H7T1; by sequence model)
- Shewanella piezotolerans (strain WP3 / JCM 13877): gcvT, Aminomethyltransferase (B8CK16; by sequence model)
- Shewanella putrefaciens (strain CN-32 / ATCC BAA-453): gcvT, Aminomethyltransferase (A4YAE0; by sequence model)
- Shewanella sediminis (strain HAW-EB3): gcvT, Aminomethyltransferase (A8FZK6; by sequence model)
- Shewanella sp. (strain ANA-3): gcvT, Aminomethyltransferase (A0L105; by sequence model)
- Shewanella sp. (strain MR-4): gcvT, Aminomethyltransferase (Q0HEX0; by sequence model)
- Shewanella sp. (strain MR-7): gcvT, Aminomethyltransferase (Q0HZ30; by sequence model)
- Shewanella sp. (strain W3-18-1): gcvT, Aminomethyltransferase (A1RFY6; by sequence model)
- Shewanella woodyi (strain ATCC 51908 / MS32): gcvT, Aminomethyltransferase (B1KG89; by sequence model)
- Shigella boydii serotype 18 (strain CDC 3083-94 / BS512): gcvT, Aminomethyltransferase (B2U0S2; by sequence model)
- Shigella boydii serotype 4 (strain Sb227): gcvT, Aminomethyltransferase (Q31WG6; by sequence model)
- Shigella dysenteriae serotype 1 (strain Sd197): gcvT, Aminomethyltransferase (Q32BW7; by sequence model)
- Shigella flexneri: gcvT, Aminomethyltransferase (Q83JU1; by sequence model)
- Shigella flexneri serotype 5b (strain 8401): gcvT, Aminomethyltransferase (Q0T0Z3; by sequence model)
- Shigella sonnei (strain Ss046): gcvT, Aminomethyltransferase (Q3YXW5; by sequence model)
- Shouchella clausii (strain KSM-K16) (Alkalihalobacillus clausii): gcvT, Aminomethyltransferase (Q5WF30; by sequence model)
- Sodalis glossinidius (strain morsitans): gcvT, Aminomethyltransferase (Q2NRE8; by sequence model)
- Solanum tuberosum (Potato): GDCST, Aminomethyltransferase, mitochondrial (P54260)
- Staphylococcus aureus (strain COL): gcvT, Aminomethyltransferase (Q5HFM2; by sequence model)
- Staphylococcus aureus (strain JH1): gcvT, Aminomethyltransferase (A6U208; by sequence model)
- Staphylococcus aureus (strain JH9): gcvT, Aminomethyltransferase (A5IT65; by sequence model)
- Staphylococcus aureus (strain MRSA252): gcvT, Aminomethyltransferase (Q6GGG2; by sequence model)
- Staphylococcus aureus (strain MSSA476): gcvT, Aminomethyltransferase (Q6G929; by sequence model)
- Staphylococcus aureus (strain MW2): gcvT, Aminomethyltransferase (P64226; by sequence model)
- Staphylococcus aureus (strain Mu3 / ATCC 700698): gcvT, Aminomethyltransferase (A7X2S3; by sequence model)
- Staphylococcus aureus (strain Mu50 / ATCC 700699): gcvT, Aminomethyltransferase (P64224; by sequence model)
- Staphylococcus aureus (strain N315): gcvT, Aminomethyltransferase (P64225; by sequence model)
- Staphylococcus aureus (strain NCTC 8325 / PS 47): gcvT, Aminomethyltransferase (Q2FY33; by sequence model)
- Staphylococcus aureus (strain Newman): gcvT, Aminomethyltransferase (A6QH81; by sequence model)
- Staphylococcus aureus (strain USA300 / TCH1516): gcvT, Aminomethyltransferase (A8Z476; by sequence model)
- Staphylococcus aureus (strain USA300): gcvT, Aminomethyltransferase (Q2FGI5; by sequence model)
- Staphylococcus aureus (strain bovine RF122 / ET3-1): gcvT, Aminomethyltransferase (Q2YSZ2; by sequence model)
- Staphylococcus carnosus (strain TM300): gcvT, Aminomethyltransferase (B9DNN7; by sequence model)
- Staphylococcus epidermidis (strain ATCC 12228 / FDA PCI 1200): gcvT, Aminomethyltransferase (Q8CSF4; by sequence model)
- Staphylococcus epidermidis (strain ATCC 35984 / DSM 28319 / BCRC 17069 / CCUG 31568 / BM 3577 / RP62A): gcvT, Aminomethyltransferase (Q5HP12; by sequence model)
- Staphylococcus haemolyticus (strain JCSC1435): gcvT, Aminomethyltransferase (Q4L6N7; by sequence model)
- Staphylococcus saprophyticus subsp. saprophyticus (strain ATCC 15305 / DSM 20229 / NCIMB 8711 / NCTC 7292 / S-41): gcvT, Aminomethyltransferase (Q49XY1; by sequence model)
- Stenotrophomonas maltophilia (strain K279a): gcvT, Aminomethyltransferase (B2FR21; by sequence model)
- Stenotrophomonas maltophilia (strain R551-3): gcvT, Aminomethyltransferase (B4SSE0; by sequence model)
- Streptomyces avermitilis (strain ATCC 31267 / DSM 46492 / JCM 5070 / NBRC 14893 / NCIMB 12804 / NRRL 8165 / MA-4680): gcvT, Aminomethyltransferase (Q82JI2; by sequence model)
- Streptomyces coelicolor (strain ATCC BAA-471 / A3(2) / M145): gcvT, Aminomethyltransferase (O86567; by sequence model)
- Symbiobacterium thermophilum (strain DSM 24528 / JCM 14929 / IAM 14863 / T): gcvT, Aminomethyltransferase (Q67N36; by sequence model)
- Synechococcus elongatus (strain ATCC 33912 / PCC 7942 / FACHB-805) (Anacystis nidulans R2): gcvT, Aminomethyltransferase (Q31KT1; by sequence model)
- Synechococcus sp. (strain ATCC 27144 / PCC 6301 / SAUG 1402/1) (Anacystis nidulans): gcvT, Aminomethyltransferase (Q5N136; by sequence model)
- Synechococcus sp. (strain CC9311): gcvT, Aminomethyltransferase (Q0I682; by sequence model)
- Synechococcus sp. (strain CC9902): gcvT, Aminomethyltransferase (Q3AVT0; by sequence model)
- Synechococcus sp. (strain RCC307): gcvT, Aminomethyltransferase (A5GWT1; by sequence model)
- Synechococcus sp. (strain WH7803): gcvT, Aminomethyltransferase (A5GPL8; by sequence model)
- Synechocystis sp. (strain ATCC 27184 / PCC 6803 / Kazusa): gcvT, Aminomethyltransferase (P54261; by sequence model)
- Teredinibacter turnerae (strain ATCC 39867 / T7901): gcvT, Aminomethyltransferase (C5BM95; by sequence model)
- Thermoanaerobacter pseudethanolicus (strain ATCC 33223 / 39E) (Clostridium thermohydrosulfuricum): gcvT, Aminomethyltransferase (B0KD95; by sequence model)
- Thermoanaerobacter sp. (strain X514): gcvT, Aminomethyltransferase (B0K242; by sequence model)
- Thermococcus gammatolerans (strain DSM 15229 / JCM 11827 / EJ3): gcvT, Probable aminomethyltransferase (C5A3P0; by sequence model)
- Thermococcus kodakarensis (strain ATCC BAA-918 / JCM 12380 / KOD1) (Pyrococcus kodakaraensis (strain KOD1)): gcvT, Probable aminomethyltransferase (Q5JDG3; by sequence model)
- Thermococcus onnurineus (strain NA1): gcvT, Probable aminomethyltransferase (B6YY21; by sequence model)
- Thermosipho melanesiensis (strain DSM 12029 / CIP 104789 / BI429): gcvT, Aminomethyltransferase (A6LP67; by sequence model)
- Thermosynechococcus vestitus (strain NIES-2133 / IAM M-273 / BP-1): gcvT, Aminomethyltransferase (Q8DKV6; by sequence model)
- Thermotoga maritima (strain ATCC 43589 / DSM 3109 / JCM 10099 / NBRC 100826 / MSB8): gcvT, Aminomethyltransferase (Q9WY54; by sequence model)
- Thermotoga neapolitana (strain ATCC 49049 / DSM 4359 / NBRC 107923 / NS-E): gcvT, Aminomethyltransferase (B9K6R7; by sequence model)
- Thermotoga petrophila (strain ATCC BAA-488 / DSM 13995 / JCM 10881 / RKU-1): gcvT, Aminomethyltransferase (A5IKL0; by sequence model)
- Thermotoga sp. (strain RQ2): gcvT, Aminomethyltransferase (B1L9U1; by sequence model)
- Thermus thermophilus (strain ATCC 27634 / DSM 579 / HB8): gcvT, Aminomethyltransferase (Q5SKX0; by sequence model)
- Thermus thermophilus (strain ATCC BAA-163 / DSM 7039 / HB27): gcvT, Aminomethyltransferase (Q72LB1; by sequence model)
- Thioalkalivibrio sulfidiphilus (strain HL-EbGR7): gcvT, Aminomethyltransferase (B8GNE2; by sequence model)
- Xanthomonas campestris pv. campestris (strain 8004): gcvT, Aminomethyltransferase (Q4UXC2; by sequence model)
- Xanthomonas campestris pv. campestris (strain ATCC 33913 / DSM 3586 / NCPPB 528 / LMG 568 / P 25): gcvT, Aminomethyltransferase (Q8P6T8; by sequence model)
- Xanthomonas citri pv. citri (strain 306): gcvT, Aminomethyltransferase (Q8PI37; by sequence model)
- Xanthomonas euvesicatoria pv. vesicatoria (strain 85-10) (Xanthomonas campestris pv. vesicatoria): gcvT, Aminomethyltransferase (Q3BQN6; by sequence model)
- Xanthomonas oryzae pv. oryzae (strain KACC10331 / KXO85): gcvT, Aminomethyltransferase (Q5H1X3; by sequence model)
- Xanthomonas oryzae pv. oryzae (strain MAFF 311018): gcvT, Aminomethyltransferase (Q2P4S5; by sequence model)
- Xanthomonas oryzae pv. oryzae (strain PXO99A): gcvT, Aminomethyltransferase (B2SSQ1; by sequence model)
- Xylella fastidiosa (strain 9a5c): gcvT, Aminomethyltransferase (Q9PGW5; by sequence model)
- Xylella fastidiosa (strain M12): gcvT, Aminomethyltransferase (B0U270; by sequence model)
- Xylella fastidiosa (strain M23): gcvT, Aminomethyltransferase (B2I6Q1; by sequence model)
- Xylella fastidiosa (strain Temecula1 / ATCC 700964): gcvT, Aminomethyltransferase (Q87EZ6; by sequence model)
- Yersinia enterocolitica serotype O:8 / biotype 1B (strain NCTC 13174 / 8081): gcvT, Aminomethyltransferase (A1JPN6; by sequence model)
- Yersinia pestis: gcvT, Aminomethyltransferase (Q8ZHI6; by sequence model)
- Yersinia pestis (strain Pestoides F): gcvT, Aminomethyltransferase (A4TIA5; by sequence model)
- Yersinia pestis bv. Antiqua (strain Angola): gcvT, Aminomethyltransferase (A9R4K6; by sequence model)
- Yersinia pestis bv. Antiqua (strain Antiqua): gcvT, Aminomethyltransferase (Q1CB44; by sequence model)
- Yersinia pestis bv. Antiqua (strain Nepal516): gcvT, Aminomethyltransferase (Q1CEZ7; by sequence model)
- Yersinia pseudotuberculosis serotype I (strain IP32953): gcvT, Aminomethyltransferase (Q666R5; by sequence model)
- Yersinia pseudotuberculosis serotype IB (strain PB1/+): gcvT, Aminomethyltransferase (B2K0Q5; by sequence model)
- Yersinia pseudotuberculosis serotype O:1b (strain IP 31758): gcvT, Aminomethyltransferase (A7FF19; by sequence model)
- Yersinia pseudotuberculosis serotype O:3 (strain YPIII): gcvT, Aminomethyltransferase (B1JNS6; by sequence model)

Literature: PMID:7053363
